# Il11ra1
Organism: Mus musculus
Protein name: Interleukin-11 receptor subunit alpha-1

Ligands in cell-cell communication lists:
- Il11 (Interleukin-11): listed by Baccin 2020, Cain 2020, CellTalkDB, ConnectomeDB2025, NicheNet v1, OmniPath ligrecextra, Yuzwa 2016; stimulation; Interleukin; secreted ligand; curators' verdict: not expressed; PMID 20797312, 10504396, 7670098, 10948192, 34108253, 7957045, 8940087, 16189514, 26551460, 37985757, 23331499, 12740032
- Il15 (Interleukin-15): listed by CellTalkDB; PMID 15499555
- Osm (Oncostatin-M): listed by CellTalkDB; PMID 7957045